Regulator: SP2 (Sp2 transcription factor)
Species: Homo sapiens
Database: CollecTRI2
Regulator class: DNA-binding transcription factor
Content: signed links from curated resources and from text mining of abstracts (ExTRI2); counts in brackets are statements of an increase or a decrease

Activated targets (26):
- ALOX15B (arachidonate 15-lipoxygenase type B): ExTRI2; PMID 14711820
- ANLN (anillin, actin binding protein): ExTRI2; PMID 33757382
- BGLAP (bone gamma-carboxyglutamate protein): ExTRI2; PMID 33417444
- CCL2 (C-C motif chemokine ligand 2): ExTRI2; PMID 37228611
- CCND1 (cyclin D1): TFactS, NTNU Curated; PMID 24623314
- CD14 (CD14 molecule): ExTRI2, TRRUST, TFactS (3 up, 0 down); PMID 11698458, 27191968
- CD19 (CD19 molecule): ExTRI2; PMID 12044782
- CD79A (CD79a molecule): ExTRI2; PMID 12044782
- CDKN1A (cyclin dependent kinase inhibitor 1A): ExTRI2, NTNU Curated (3 up, 0 down); PMID 12379120, 15790310
- CHAT (choline O-acetyltransferase): ExTRI2; PMID 19298197
- CRP (C-reactive protein): ExTRI2; PMID 33964301
- CTSL (cathepsin L): ExTRI2, GEREDB; PMID 16261157
- DAPK2 (death associated protein kinase 2): ExTRI2; PMID 36827114
- DHFR (dihydrofolate reductase): ExTRI2, NTNU Curated (2 up, 0 down); PMID 14726517
- DNMT3A (DNA methyltransferase 3 alpha): TRRUST; PMID 15362956
- DNMT3B (DNA methyltransferase 3 beta): TRRUST, DoRothEA_A (2 up, 0 down); PMID 15362956
- HBB (hemoglobin subunit beta): ExTRI2; PMID 6187469
- ID3 (inhibitor of DNA binding 3): ExTRI2 (2 up, 0 down); PMID 16216350
- MAT2A (methionine adenosyltransferase 2A): ExTRI2, TRRUST, TFactS; PMID 11124935, 11476892
- NEAT1 (nuclear paraspeckle assembly transcript 1): ExTRI2; PMID 37056929
- NFATC2 (nuclear factor of activated T cells 2): ExTRI2, GEREDB; PMID 15743762
- PLAT (plasminogen activator, tissue type): ExTRI2 (2 up, 0 down); PMID 26966581
- POLD1 (DNA polymerase delta 1, catalytic subunit): ExTRI2; PMID 9030545
- RUNX2 (RUNX family transcription factor 2): ExTRI2; PMID 33417444
- SPI1 (Spi-1 proto-oncogene): ExTRI2; PMID 19109256
- SPP1 (secreted phosphoprotein 1): ExTRI2; PMID 33417444

Repressed targets (16):
- AKT1 (AKT serine/threonine kinase 1): ExTRI2; PMID 36827114
- ALB (albumin): ExTRI2; PMID 28476991
- BMP2 (bone morphogenetic protein 2): ExTRI2 (1 up, 1 down); PMID 33417444, 34914964
- CASP3 (caspase 3): ExTRI2; PMID 26699793, 34307888
- CEACAM1 (CEA cell adhesion molecule 1): ExTRI2, TRRUST, TFactS (0 up, 6 down); PMID 15126343
- COL1A1 (collagen type I alpha 1 chain): ExTRI2 (1 up, 1 down); PMID 9666093
- FGFR3 (fibroblast growth factor receptor 3): ExTRI2; PMID 36827114
- GNAI1 (G protein subunit alpha i1): ExTRI2; PMID 26207799
- HSD17B2 (hydroxysteroid 17-beta dehydrogenase 2): TRRUST; PMID 18270252
- KLK3 (kallikrein related peptidase 3): ExTRI2, NTNU Curated; PMID 14726517
- MMP9 (matrix metallopeptidase 9): ExTRI2, HTRI, TRRUST, DoRothEA_A (0 up, 3 down); PMID 17071613
- NCOA1 (nuclear receptor coactivator 1): ExTRI2; PMID 34307888
- PCYT1A (phosphate cytidylyltransferase 1A, choline): ExTRI2, TFactS, GOA, SIGNOR (0 up, 4 down); PMID 10744779
- SMAD7 (SMAD family member 7): ExTRI2; PMID 34914964
- TACC3 (transforming acidic coiled-coil containing protein 3): ExTRI2; PMID 36827114
- TRIB3 (tribbles pseudokinase 3): ExTRI2 (1 up, 1 down); PMID 32160655

Targets with no sign in the literature, given a positive sign by the database's default rules (36):
- PAEP (progestagen associated endometrial protein): TFactS
- PLP1 (proteolipid protein 1): TFactS
- UMOD (uromodulin): ExTRI2; PMID 23421394
- ALOX5 (arachidonate 5-lipoxygenase): ExTRI2; PMID 32096311
- PAPSS2 (3'-phosphoadenosine 5'-phosphosulfate synthase 2): ExTRI2, TRRUST, TFactS; PMID 11931653
- VEGFA (vascular endothelial growth factor A): ExTRI2; PMID 26893674
- FCGRT (Fc gamma receptor and transporter): ExTRI2; PMID 26252948
- RFX1 (regulatory factor X1): ExTRI2; PMID 29510665
- MMP1 (matrix metallopeptidase 1): ExTRI2; PMID 19913533
- TRIOBP (TRIO and F-actin binding protein): ExTRI2; PMID 35906355
- MMP3 (matrix metallopeptidase 3): ExTRI2; PMID 19913533
- USP32 (ubiquitin specific peptidase 32): ExTRI2; PMID 35906355
- ZEB1 (zinc finger E-box binding homeobox 1): ExTRI2; PMID 34307888
- LGALS3BP (galectin 3 binding protein): ExTRI2; PMID 3403063, 21607429, 8878784
- TNNT2 (troponin T2, cardiac type): ExTRI2; PMID 16617124
- GUSB (glucuronidase beta): ExTRI2; PMID 35361243
- SSTR2 (somatostatin receptor 2): TFactS
- BAX (BCL2 associated X, apoptosis regulator): ExTRI2; PMID 34307888
- CYCS (cytochrome c, somatic): ExTRI2; PMID 34307888
- KCNIP4 (potassium voltage-gated channel interacting protein 4): ExTRI2; PMID 35906355
- PAPSS1 (3'-phosphoadenosine 5'-phosphosulfate synthase 1): ExTRI2, TFactS; PMID 11396968
- VIM (vimentin): ExTRI2; PMID 34307888
- CDH2 (cadherin 2): ExTRI2; PMID 34307888
- RCN1 (reticulocalbin 1): ExTRI2; PMID 35906355
- HK2 (hexokinase 2): TFactS
- SERPINH1 (serpin family H member 1): ExTRI2; PMID 12235161
- SOCS1 (suppressor of cytokine signaling 1): ExTRI2, NTNU Curated; PMID 19482358
- BCL2 (BCL2 apoptosis regulator): ExTRI2; PMID 34307888
- GRID1 (glutamate ionotropic receptor delta type subunit 1): ExTRI2; PMID 35906355
- AARD (alanine and arginine rich domain containing protein): ExTRI2; PMID 35906355
- B4GALNT1 (beta-1,4-N-acetyl-galactosaminyltransferase 1): ExTRI2; PMID 24102378
- AKAP11 (A-kinase anchoring protein 11): ExTRI2; PMID 35906355
- GPX4 (glutathione peroxidase 4): ExTRI2; PMID 35647032
- SKI (SKI proto-oncogene): ExTRI2; PMID 34687796
- CDKN2A (cyclin dependent kinase inhibitor 2A): HTRI; PMID 19340300
- CDH1 (cadherin 1): ExTRI2; PMID 34307888
